Pathway figure: DNA Replication Licensing Factors: Novel Targets for Cancer Therapy via Inhibiting the Stemness of Cancer Cells
Paper: DNA Replication Licensing Factors: Novel Targets for Cancer Therapy via Inhibiting the Stemness of Cancer Cells. Shaoran Song, et al. Int J Biol Sci. 2022;18(3):1211-1219. PMC8771848, F4
Text mining of the figure suggests these Homo sapiens genes: MAPK1, MAPK3, MAPK11, MAPK12, MAPK13, MAPK14, MAPK8, MAPK9, MAPK10, AKT1, AKT2, AKT3, PIK3CA, PIK3CB, PIK3CD, PIK3CG, PIK3R3, PIK3R4, PIK3R5, PIK3R6, PIK3R1, PIK3R2, WNT1, WNT2, WNT2B, WNT3, WNT3A, WNT4, WNT6, WNT7A, WNT7B, WNT8A, WNT8B, WNT9A, WNT9B, WNT10A, WNT10B, WNT11, WNT16, WNT5A, WNT5B

Caption: Possible mechanism for targeting Pre-RC to eliminate cancer cells via inhibiting the cancer stemness. Common anti-cancer treatments block one signal transduction pathway to inhibit downstream biological events, including cell proliferation, invasion, and migration. However, cunning tumor cells can trigger cancer recurrence and metastasis by enhancing the transduction of other signaling pathways. Targeting the replication licensing process specifically, which is the foundation for all biological functions, could eradicate cancer thoroughly.
